Compound: Methyl allyl disulfide
KEGG compound C08383
Also called: Allyl methyl disulfide

[Properties]
* Formula: C4H8S2
* Exact mass: 120.0067
* Mol weight: 120.24

[Cross-references]
* CAS: 2179-58-0
* PubChem: 10579
* KNApSAcK: C00001257
* NIKKAJI: J45.899F
